# The Clostridium perfringens Enterotoxin (CPE) Family (TC 1.C.59)

Transporter Classification Database family. Class 1: Channels/Pores; subclass 1.C: Pore-Forming Toxins (Proteins and Peptides).

C. perfringens uses an arsenal of 14 toxins to cause enteric and histotoxic infections in humans and domestic animals. One of these is CPE, also called heat-labile enterotoxin B chain precursor, possibly the most important of them from a medical standpoint. It forms complexes of variable sizes (~135, 155 and 200 kDa), but the 155 kDa complex alone causes 86Rb+ release and is probably responsible for the diarrheal and cramping symptoms of C. perfringens type A food poisoning. CPE also prevents tight junction formation, possibly by complexing the tight junction structural protein, occludin, in the 200 kDa complex. CPE is thus a bifunctional toxin which first generates pores (the 155 kDa complex) and then damages the tight junctions (the 200 kDa complex). It thus increases both cellular and paracellular permeability, thereby contributing to diarrhea of C. perfringens gastrointestinal disease. The Clostridium botulinum haemagglutinin/neurotoxin is 623 aas long (in contrast to CPE which is 309 aas long) and exhibits an internal repeat. Both repeats are about 24% identical to CPE. This toxin is composed of several subcomponents of ~53, 33, 23 and 17 kDa. Mature botulinum toxins are large and heterogeneous in size (Singh et al., 2001).

Upon its release from C. perfringens spores, CPE binds to its receptor, claudin, at the tight junctions between the epithelial cells of the gut wall and subsequently forms pores in the cell membranes. A number of different complexes between CPE and claudin have been observed. Briggs et al. (2011) have determined the three-dimensional structure of the soluble form of CPE in two crystal forms by X-ray crystallography, to a resolution of 2.7 and 4.0 Å, respectively, and found that the N-terminal domain shows structural homology with the aerolysin-like β-pore-forming family of proteins. They show that CPE forms a trimer in both crystal forms, and that this trimer is likely to be biologically relevant, although it is not the active pore form. The crystal structure of Clostridium perfringens enterotoxin displays features of beta-pore-forming toxins (Kitadokoro et al., 2011).

The soluble monomer of the β-barrel pore-forming toxin (PFTs), Monalysin, is cleaved to yield oligomeric pores. The structure of a cleaved form lacking the transmembrane domain has been solved by x-ray crystalography and cryo-EM (PDB#4MJT; Leone et al. 2015). The structure displays an elongated shape, resembling those of beta-pore-forming toxins such as aerolysin, but it lacks the receptor binding domain. Pro-monalysin forms a stable doughnut-like 18-mer complex composed of two disk-shaped nonamers held together by N-terminal swapping of the pro-peptides. This is in contrast with the monomeric pro-form of the other beta-PFTs that are receptor-dependent for membrane interaction. The membrane-spanning region of pro-monalysin is fully buried in the center of the doughnut, suggesting that upon pro-peptide cleavage, the two disk-shaped nonamers can - and have to - dissociate to leave the transmembrane segments free to deploy and lead to pore formation. In contrast with other toxins, the delivery of 18 subunits at once, nearby the cell surface, may be used to by-pass the requirement for a receptor-dependent concentration to reach the threshold for oligomerization into the pore forming complex (Leone et al. 2015).

The transport reactions catalyzed by members of the CPE familly is:

small molecules (in) small molecules (out)